Organism: Homo sapiens
Category: Drug Action

Compounds and other labels in the diagram
Allantoin

Pathway: Allantoin Drug Metabolism Action Pathway (PW146232)